Organism: Callithrix jacchus (White-tufted-ear marmoset) (Simia Jacchus)

Member: Tripartite motif-containing protein 2, gene TRIM2, UniProt F7H9X2, EC 2.3.2.27
  S-ubiquitinyl-[E2 ubiquitin-conjugating enzyme]-L-cysteine + [acceptor protein]-L-lysine = [E2 ubiquitin-conjugating enzyme]-L-cysteine + N(6)-ubiquitinyl-[acceptor protein]-L-lysine.
  Location: Cytoplasm
  Function: UBE2D1-dependent E3 ubiquitin-protein ligase that mediates the ubiquitination of NEFL and of phosphorylated BCL2L11. Plays a neuroprotective function. May play a role in neuronal rapid ischemic tolerance. Plays a role in antiviral immunity and limits New World arenavirus infection independently of its ubiquitin ligase activity.

Pathway: protein ubiquitination (protein modification) in Callithrix jacchus (White-tufted-ear marmoset) (Simia Jacchus).
